Glycerol-3-phosphate dehydrogenase 1-like protein (gene GPD1L, UniProt Q8N335, HMDBP07260, locus 3p22.3); also called GPD1-L

Organism: Homo sapiens
EC: 1.1.1.8
Location: Cytoplasm
General function: Involved in oxidoreductase activity
Specific function: Plays a role in regulating cardiac sodium current; decreased enzymatic activity with resulting increased levels of glycerol 3-phosphate activating the DPD1L-dependent SCN5A phosphorylation pathway, may ultimately lead to decreased sodium current; cardiac sodium current may also be reduced due to alterations of NAD(H) balance induced by DPD1L.
Domains: NAD_Gly3P_dh_C (PF07479), NAD_Gly3P_dh_N (PF01210)

Reactions:
reaction R00842 (experimental data)

Associated metabolites:
Dihydroxyacetone phosphate; Glycerol 3-phosphate; NAD; NADH; Hydrogen Ion

Pathways:
Glycerophospholipid metabolism (map00564)

Gene Ontology:
Biological process: phosphatidic acid biosynthetic process; triglyceride biosynthetic process; carbohydrate metabolic process; glycerol-3-phosphate catabolic process; NAD metabolic process; negative regulation of peptidyl-serine phosphorylation; negative regulation of protein kinase C signaling cascade; positive regulation of protein localization to cell surface; positive regulation of sodium ion transport; regulation of heart rate; regulation of sodium ion transmembrane transporter activity; regulation of ventricular cardiac muscle cell action potential; regulation of ventricular cardiac muscle cell membrane depolarization
Cellular component: plasma membrane; cytosol; glycerol-3-phosphate dehydrogenase complex
Component: protein complex; macromolecular complex; cell part; intracellular part; glycerol-3-phosphate dehydrogenase complex; cytoplasm
Function: glycerol-3-phosphate dehydrogenase [nad+] activity; nad or nadh binding; oxidoreductase activity; cofactor binding; protein binding; catalytic activity; nucleotide binding; binding; protein homodimerization activity; oxidoreductase activity, acting on ch-oh group of donors; identical protein binding; oxidoreductase activity, acting on the ch-oh group of donors, nad or nadp as acceptor; coenzyme binding
Molecular function: NAD binding; sodium channel regulator activity; glycerol-3-phosphate dehydrogenase [NAD+] activity
Process: glycerol metabolic process; glycerol-3-phosphate catabolic process; oxidation reduction; metabolic process; alcohol metabolic process; small molecule metabolic process; glycerol-3-phosphate metabolic process; primary metabolic process; carbohydrate metabolic process; polyol metabolic process; alditol metabolic process

References:
PMID 14702039, PMID 15489334, PMID 7788527, PMID 19666841, PMID 19745168, PMID 17967976, PMID 17967977